UMP(out) + AMP(in) = UMP(in) + AMP(out)
Rhea reaction RHEA:74623

Participants:
- UMP [uridine 5'-monophosphate(2−)] (outside): CHEBI:57865; formula C9H11N2O9P, charge -2; SMILES O=c1ccn([C@@H]2O[C@H](COP(=O)([O-])[O-])[C@@H](O)[C@H]2O)c(=O)[nH]1
- AMP [adenosine 5'-monophosphate(2−)] (inside): CHEBI:456215; formula C10H12N5O7P, charge -2; SMILES Nc1ncnc2c1ncn2[C@@H]1O[C@H](COP(=O)([O-])[O-])[C@@H](O)[C@H]1O
- UMP [uridine 5'-monophosphate(2−)] (inside): CHEBI:57865; formula C9H11N2O9P, charge -2; SMILES O=c1ccn([C@@H]2O[C@H](COP(=O)([O-])[O-])[C@@H](O)[C@H]2O)c(=O)[nH]1
- AMP [adenosine 5'-monophosphate(2−)] (outside): CHEBI:456215; formula C10H12N5O7P, charge -2; SMILES Nc1ncnc2c1ncn2[C@@H]1O[C@H](COP(=O)([O-])[O-])[C@@H](O)[C@H]1O
Reaction SMILES (left to right): O=C1C=CN([C@@H]2O[C@H](COP(=O)([O-])[O-])[C@@H](O)[C@H]2O)C(=O)N1.NC1=NC=NC2=C1N=CN2[C@@H]1O[C@H](COP(=O)([O-])[O-])[C@@H](O)[C@H]1O>>O=C1C=CN([C@@H]2O[C@H](COP(=O)([O-])[O-])[C@@H](O)[C@H]2O)C(=O)N1.NC1=NC=NC2=C1N=CN2[C@@H]1O[C@H](COP(=O)([O-])[O-])[C@@H](O)[C@H]1O
Status: approved, transport across a membrane, chemically balanced.

Enzymes curated in Swiss-Prot (4 proteins, 4 organisms):
- Homo sapiens (Human): SLC35A2, UDP-galactose translocator (P78381; experimental; PMID:12682060)
- Bos taurus (Bovine): SLC35A2, UDP-galactose translocator (Q58DA6; by similarity)
- Canis lupus familiaris (Dog) (Canis familiaris): SLC35A2, UDP-galactose translocator (Q8WMS0; by similarity)
- Mus musculus (Mouse): Slc35a2, UDP-galactose translocator (Q9R0M8; by similarity)

Literature: PMID:12682060
